Pathway figure: Hypothalamic endoplasmic reticulum stress in schizophrenia and antipsychotic-induced weight gain: A narrative review
Paper: The role of hypothalamic endoplasmic reticulum stress in schizophrenia and antipsychotic-induced weight gain: A narrative review. Ruqin Zhou, et al. Front Neurosci. 2022;16:947295. PMC9523121, F1
Possible Homo sapiens genes, matched automatically to the figure's text: ATF6, POMC, NPY, AGRP, ATF4, EIF2A, XBP1, SOCS3

Caption: Potential role of hypothalamic endoplasmic reticulum (ER) stress in obesity and inflammation. Under certain stimuli, such as high-fat diet (HFD) feeding, drug treatment, or infection, ER stress is activated, and binding immunoglobulin protein (BiP) dissociates from protein kinase R-like ER kinase (PERK), inositol requiring enzyme 1 (IRE1), and activating transcription factor 6 (ATF6), resulting in the release of those three proteins. PERK is then activated by phosphorylation and p-PERK phosphorylates eukaryotic initiation factor 2α (eIF2α) and increases the translation of ATF4. ATF6 relocates to the Golgi apparatus and is processed by site 1 and 2 proteases, resulting in ATF6 activation. IRE1 is activated by phosphorylation. pIRE1 catalyzes X-box-binding protein 1 (XBP1) mRNA splicing, resulting in increased production of active spliced XBP1. These effects could (1) activate the hypothalamic autophagy signaling, impede proopiomelanocortin (POMC) processing, attenuate leptin signaling, and possibly increase neuropeptide Y (NPY), and agouti-related peptide (AgRP) expression, leading to increased food intake, decreased energy expenditure, inflammation, and weight gain; (2) decrease white adipose tissue (WAT) browning and brown adipose tissue (BAT) thermogenesis by affecting sympathetic nervous system (SNS) activity, resulting in lower energy expenditure and weight gain; and (3) trigger activation of the inhibitor of nuclear factor kappa-B kinase subunit beta (IKKβ)/nuclear factor κB (NF-κB) signaling pathway, resulting in hypothalamic leptin and insulin resistance (by affecting suppressor of cytokine signaling 3 [SOCS3] and protein tyrosine phosphatase 1B [PTP1B]). These effects could increase food intake, decrease energy expenditure, and promote inflammation, thus resulting in weight gain. Furthermore, activated IKKβ/NF-κB signaling could lead to ER stress in the hypothalamus and worsen hypothalamic inflammation.
